Guanidines
Homo sapiens, Comparative Toxicogenomics Database, MeSH D006146

Guanidines analog results in increased cleavage of protein:
- CASP3, CASP7 (PMID 23147571)

Interactions in context:
- BCL2 protein affects the susceptibility to Guanidines analog (PMID 23147571)

Effects on cell and tissue processes:
- Guanidines analog results in increased negative regulation of cell population proliferation, in Mammary Glands, Human, Cell Line, Tumor (PMID 32294457)
